Riboflavin biosynthesis in Sulfolobus acidocaldarius (strain ATCC 33909 / DSM 639 / JCM 8929 / NBRC 15157 / NCIMB 11770)

Class: Cofactor biosynthesis

Sub-pathway: riboflavin from 2-hydroxy-3-oxobutyl phosphate and 5-amino-6-(D-ribitylamino)uracil
Step 1 of 2: 6,7-dimethyl-8-ribityllumazine synthase, gene ribH (Saci_0820), UniProt Q4JAJ2, EC 2.5.1.78
  (2S)-2-hydroxy-3-oxobutyl phosphate + 5-amino-6-(D-ribitylamino)uracil = 6,7-dimethyl-8-(1-D-ribityl)lumazine + phosphate + 2 H2O + H(+) [RHEA:26152]
  Function: Catalyzes the formation of 6,7-dimethyl-8-ribityllumazine by condensation of 5-amino-6-(D-ribitylamino)uracil with 3,4-dihydroxy-2-butanone 4-phosphate. This is the penultimate step in the biosynthesis of riboflavin.
  Evidence for the pathway: by sequence model
